MNXR195802: leucocyanidin,2-oxoglutarate:oxygen oxidoreductase

Reaction: 2-oxoglutarate + (2R,3S,4S)-leucodelphinidin + O2 = Ephdine + CO2 + H(+) + succinate + 2 H2O
Mass and charge balanced.
EC numbers: 1.14.11.-; 1.14.11.19 (Transferred entry: 1.14.20.4)

The same reaction in each source database:
- ModelSEED rxn03412 (leucocyanidin,2-oxoglutarate:oxygen oxidoreductase; R05037): O2 + 2-Oxoglutarate + Leucodelphinidin = 2 H2O + CO2 + Succinate + H+ + Ephdine
